Reaction catalysed:
- N(1)-acetylspermidine + O2 + H2O = 3-acetamidopropanal + putrescine + H2O2
- N(1)-acetylspermine + O2 + H2O = 3-acetamidopropanal + spermidine + H2O2
Rhea reactions: N(1)-acetylspermine + O2 + H2O = 3-acetamidopropanal + spermidine + H2O2 (RHEA:25800); spermine + O2 + H2O = 3-aminopropanal + spermidine + H2O2 (RHEA:25804); spermidine + O2 + H2O = 3-aminopropanal + putrescine + H2O2 (RHEA:25808); N(1)-acetylspermidine + O2 + H2O = 3-acetamidopropanal + putrescine + H2O2 (RHEA:25812); N(1),N(12)-diacetylspermine + O2 + H2O = 3-acetamidopropanal + N(1)-acetylspermidine + H2O2 (RHEA:25868)
Cofactors recorded on its proteins: FAD (3)
Pathways recorded on its proteins:
- Amine and polyamine metabolism; spermine metabolism (3)

Swiss-Prot proteins (3 in 3 organisms):
- Bos taurus (Bovine): PAOX (Q865R1)
- Homo sapiens (Human): PAOX (Q6QHF9)
- Mus musculus (Mouse): Paox (Q8C0L6)

This is EC 1.5.3.13, N(1)-acetylpolyamine oxidase.
Other names: PAO; polyamine oxidase
Class: Oxidoreductases (EC 1.-.-.-) > Acting on the CH-NH group of donors (EC 1.5.-.-) > With oxygen as acceptor (EC 1.5.3.-)
Comments:
- The enzyme also catalyzes the reaction: N(1),N(12)-diacetylspermine + O2 + H2O = N(1)-acetylspermidine + 3-acetamamidopropanal + H2O2.
- No or very weak activity with spermine, or spermidine in absence of aldehydes.
- In presence of aldehydes the enzyme catalyzes the reactions: 1.
- spermine + O2 + H2O = spermidine + 3-aminopropanal + H2O2, and with weak efficiency 2.
- spermidine + O2 + H2O = putrescine + 3-aminopropanal + H2O2.
- Found in mammalian peroxisomes and oxidizes N(1)-acetylated polyamines at the exo (three-carbon) side of the secondary amine, forming 3-acetamamidopropanal.
- Since the products of the reactions are deacetylated polyamines, this process is known as polyamine back-conversion.
- Differs in specificity from EC 1.5.3.14, EC 1.5.3.15, EC 1.5.3.16 and EC 1.5.3.17.
- Formerly EC 1.5.3.11, EC 1.5.3.n3, EC 1.5.3.n4 and EC 1.5.3.n10.
